Tumor cells resist apoptosis mediated by Granzymes released from NK cells
Mechanisms of tumor cell evasion from NK cell-mediated killing and advances in NK cell-based cancer immunotherapy. Rulin Zheng, et al. Pharm Sci Adv. 2026 Dec;4(NA). PMC12964005, F3

Tumor cells resist apoptosis mediated by Granzymes released from NK cells.Multilayered tumor-intrinsic resistance to NK cell-mediated Granzyme/Perforin cytotoxicity. (a: miR-519a-3p suppresses Caspase-8, Caspase-7, and TRAIL-R2 expression, conferring resistance to both Granzyme-B- and TRAIL-induced apoptosis; b: Tumor cells high expression of Cathepsin B leads to perforin inactivation, which can also be reduced by downregulating GCNT2 to reduce granulocytin B and perforin mediated apoptosis; c: Tumor cells can reduce the release of granulase B, high expression of Serpin B9, and upregulation of Pl-9/SPl-6 by TGF-β signaling pathway to inhibit granulase B-mediated apoptosis; d: Autophagy-induced granzyme inactivation.)

Candidate Homo sapiens genes, from OCR of the figure and alias matching: GZMB, FADD, GCNT2
Candidate Mus musculus genes, from OCR of the figure and alias matching: Gzmb, Fadd, Gcnt2
